Pathway: protoporphyrin-IX biosynthesis
Organism: Polynucleobacter asymbioticus (strain DSM 18221 / CIP 109841 / QLW-P1DMWA-1) (Polynucleobacter necessarius subsp. asymbioticus)

Class: Porphyrin-containing compound metabolism

Sub-pathway: 5-aminolevulinate from L-glutamyl-tRNA(Glu)
Step 1 of 2: Glutamyl-tRNA reductase, gene hemA (Pnuc_0137), UniProt A4SV44, EC 1.2.1.70
  (S)-4-amino-5-oxopentanoate + tRNA(Glu) + NADP(+) = L-glutamyl-tRNA(Glu) + NADPH + H(+) [RHEA:12344]
  Function: Catalyzes the NADPH-dependent reduction of glutamyl-tRNA(Glu) to glutamate 1-semialdehyde (GSA).
  Evidence for the pathway: by sequence model
Step 2 of 2: Glutamate-1-semialdehyde 2,1-aminomutase, gene hemL (Pnuc_0239), UniProt A4SVE6, EC 5.4.3.8
  (S)-4-amino-5-oxopentanoate = 5-aminolevulinate [RHEA:14265]
  Cofactors: pyridoxal 5'-phosphate
  Location: Cytoplasm
  Evidence for the pathway: by sequence model
